Episterol (cpd14514) in ModelSEED biochemistry

formula C28H46O, charge 0, mass 398.0; SMILES C=C(CC[C@@H](C)[C@H]1CC[C@H]2C3=CC[C@H]4C[C@@H](O)CC[C@]4(C)[C@H]3CC[C@]12C)C(C)C; InChIKey BTCAEOLDEYPGGE-JVAZTMFWSA-N

Synonyms: (3beta,5alpha)-ergosta-7,24(28)-dien-3-ol; 5a,9xi-ergosta-7,24(28)-dien-3beta-ol; 5alpha-ergosta-7,24(28)-dien-3beta-ol; 9xi-episterol; ergosta-7,24(28)-dien-3-ol

KEGG C15777; MetaCyc EPISTEROL; ChEBI 23929; BiGG epist

Formed in:
- 24-Methylene lophenol <=> Episterol (rxn07321, EC 1.14.13.72)
- Fecosterol <=> Episterol (rxn07328)
- Episterol [outside] <=> Episterol [inside] (rxn12863)
- H2O + 0.01 episterol ester, yeast-specific <=> H+ + 0.02 Palmitate + 0.03 ocdca + 0.015 Myristic acid + 0.01 Episterol + 0.655 hexadecenoate + 0.01 hexacosanoate + 0.27 octadecenoate (rxn13255)
- NADPH + H+ + episterone <=> NADP + Episterol (rxn22245, EC 1.1.1.-)
- H+ + 24-Methylene lophenol + Demethylated-methyl-acceptors <=> Episterol + Methylated-methyl-acceptors (rxn23893, EC 2.1.1.-)
Consumed in:
- Episterol => 2 H+ + 5-Dehydroepisterol (rxn07322, EC 1.14.21.6, 1.3.3.-)
- NADP + Episterol <=> NADPH + H+ + 5,7,24(28)-Ergostatrienol (rxn07336, EC 1.14.21.6)
- 0.005603 Ergosterol + 3.2e-05 Lanosterol + 0.000114 Fecosterol + 1.5e-05 Zymosterol + 0.000125 5,7,22,24(28)-Ergostatetraenol + 0.000373 ps_BS + 0.000697 Phosphatidylethanolamine + 0.002884 Lecithin + 0.000781 Triglyceride + 0.001531 1-Phosphatidyl-myo-inositol + 9.6e-05 Episterol + 5.6e-05 4,4-dimethylzymosterol + 0.000812 ergosterol-ester + 6.6e-05 inositol-mannose-P-inositol-P-D-ceramide + 0.000351 inositol-mannose-P-inositol-P-P-ceramide + 0.000206 acyl-acid <=> lipids (rxn12877)
- NADPH + O2 + H+ + Episterol => 2 H2O + NADP + 5,7,24(28)-Ergostatrienol (rxn12918)
- 0.005155 Ergosterol + 7.4e-05 Lanosterol + 6.8e-05 Fecosterol + 1.5e-05 Zymosterol + 0.000167 5,7,22,24(28)-Ergostatetraenol + 0.000302 ps_BS + 8.3e-05 Phosphatidylethanolamine + 0.00166 Lecithin + 0.003618 Triglyceride + 0.001656 1-Phosphatidyl-myo-inositol + 6.2e-05 Episterol + 4.6e-05 4,4-dimethylzymosterol + 0.004632 ergosterol-ester + 9e-06 inositol-mannose-P-inositol-P-D-ceramide + 7.5e-05 inositol-mannose-P-inositol-P-P-ceramide + 0.000723 acyl-acid <=> lipids (rxn13038)
- 0.02 Palmitoyl-CoA + 0.03 strcoa + 0.015 Myristoyl-CoA + 0.01 Episterol + 0.655 Hexadecenoyl-CoA + 0.01 Hexacosanoyl-CoA + 0.27 Octadecenoyl-CoA <=> CoA + 0.935 H+ + 0.01 episterol ester, yeast-specific (rxn13254)
- NADP + Episterol <=> NADPH + H+ + 5-Dehydroepisterol (rxn15679, EC 1.14.21.6)
- NADPH + O2 + Episterol <=> NADP + 5,7,24(28)-Ergostatrienol (rxn31015)
- O2 + 2 H+ + Episterol + 2 FERROCYTOCHROME-B5 <=> 2 H2O + 5-Dehydroepisterol + 2 FERRICYTOCHROME-B5 (rxn44536)
- NADPH + O2 + H+ + Episterol => 2 H2O + NADP + 5-Dehydroepisterol (rxn50190)
- Episterol + an acyl-CoA <=> CoA + an episterol ester (rxn51397)
- O2 + 2 H+ + Episterol + 2 Fe(II)-[cytochrome b5] <=> 2 H2O + 5-Dehydroepisterol + 2 Fe(III)-[cytochrome b5] (rxn52309)